Pathway figure: CHK1/2 and proteasome inhibition cause defects in the DNA damage repair pathway
Paper: BRCA1 as a Therapeutic Target in Sporadic Epithelial Ovarian Cancer. Katherine V. Clark-Knowles, et al. J Oncol. 2010;2010:891059. PMC2825770, F3
Candidate Homo sapiens genes, from OCR of the figure and alias matching: ATR, ANTXR1, MMAB, SERPINA2, ATM, PSMA1, PSMA2, PSMA3, PSMA4, PSMA5, PSMA6, PSMA7, PSMA8, PSMB1, PSMB10, PSMB2, PSMB3, PSMB4, PSMB5, PSMB6, PSMB7, PSMB8, PSMB9, PSMC1, PSMC2, PSMC3, PSMC4, PSMC5, PSMC6, PSMD1, PSMD10, PSMD11, PSMD12, PSMD13, PSMD14, PSMD2, PSMD3, PSMD4, PSMD5, PSMD6, PSMD7, PSMD8, PSMD9, PSME1, PSME2, PSME3, PSMF1, SEM1, USP5, CHEK2, BRCA1

Caption: CHK1/2 and proteasome inhibition cause defects in the DNA damage repair pathway. CHK1 and CHK2 function to arrest the cell cycle when DNA has been damaged, thus allowing time to repair the DNA lesions. CHK inhibition leads to continued cell cycling in the presence of damaged DNA and is thought to alter the function of the DNA repair pathway.
